MNXR97290: Digalactosyl-diacylglycerol galactohydrolase (18:2(9Z,12Z)/16:3(7Z,10Z,13Z))

Reaction: D-Galactose (MNXM1364488) + Monogalactosyldiacylglycerol (1-(9Z,12Z)-octadecadienoyl,2-(7Z,10Z,13Z)-hexadecatrienoyl, 18:2(9Z,12Z)/16:3(7Z,10Z,13Z)) (MNXM146175) = Digalactosyldiacylglycerol (1-(9Z,12Z)-octadecadienoyl,2-(7Z,10Z,13Z)-hexadecatrienoyl, 18:2(9Z,12Z)/16:3(7Z,10Z,13Z)) (MNXM146275) + H2O (WATER)
Not balanced or not checked.
Compounds:
- D-Galactose (MNXM1364488; biggM:gal), C6H12O6, charge 0, SMILES OC[C@H]1O[C@H](O)[C@H](O)[C@@H](O)[C@H]1O
- Monogalactosyldiacylglycerol (1-(9Z,12Z)-octadecadienoyl,2-(7Z,10Z,13Z)-hexadecatrienoyl, 18:2(9Z,12Z)/16:3(7Z,10Z,13Z)) (MNXM146175; biggM:mgdg1829Z12Z1637Z10Z13Z)
- Digalactosyldiacylglycerol (1-(9Z,12Z)-octadecadienoyl,2-(7Z,10Z,13Z)-hexadecatrienoyl, 18:2(9Z,12Z)/16:3(7Z,10Z,13Z)) (MNXM146275; biggM:dgdg1829Z12Z1637Z10Z13Z)
- H2O (WATER; mnx:WATER), H2O, charge 0, SMILES [H]O[H]

The same reaction in each source database:
- BiGG DGDGGH1829Z12Z1637Z10Z13Z (Digalactosyl-diacylglycerol galactohydrolase (18:2(9Z,12Z)/16:3(7Z,10Z,13Z))): D-Galactose + Monogalactosyldiacylglycerol (1-(9Z,12Z)-octadecadienoyl,2-(7Z,10Z,13Z)-hexadecatrienoyl, 18:2(9Z,12Z)/16:3(7Z,10Z,13Z)) = Digalactosyldiacylglycerol (1-(9Z,12Z)-octadecadienoyl,2-(7Z,10Z,13Z)-hexadecatrienoyl, 18:2(9Z,12Z)/16:3(7Z,10Z,13Z)) + H2O H2O
